Reaction catalysed:
- an L-alpha-amino acid + holo-[ACP] + ATP = an L-alpha-aminoacyl-[ACP] + AMP + diphosphate
Rhea reactions: an L-alpha-amino acid + holo-[ACP] + ATP = an L-alpha-aminoacyl-[ACP] + AMP + diphosphate (RHEA:52660)
Cofactors recorded on its proteins: Zn(2+) (3)

Swiss-Prot proteins (3 in 2 organisms):
- Agrobacterium fabrum (strain C58 / ATCC 33970) (Agrobacterium tumefaciens (strain C58)): Atu2573 (Q7CWR3)
- Bradyrhizobium diazoefficiens (strain JCM 10833 / BCRC 13528 / IAM 13628 / NBRC 14792 / USDA 110): bll0957 (Q89VT8), bll6282 (Q89GR3)

This is EC 6.2.1.n2, amino acid--[acyl-carrier-protein] ligase.
Class: Ligases (EC 6.-.-.-) > Forming carbon-sulfur bonds (EC 6.2.-.-) > Acid--thiol ligases (EC 6.2.1.-)
Comments:
- Catalyzes the ATP-dependent activation of L-alanine, and to a lesser extent of L-glycine and L-serine, and their transfer to the phosphopantetheine cofactor covalently attached to a vicinal carrier protein.
- May participate in nonribosomal peptide synthesis or related processes.
- L-proline and L-glutamate are very poor substrates whereas D-amino acids are not substrates for ATP-dependent activation.
- Does not display tRNA aminoacylation activity.
